Pheromone and cell wall damage response pathways in C
A Set of Diverse Genes Influence the Frequency of White-Opaque Switching in Candida albicans. Lucas R. Brenes, et al. G3 (Bethesda). 2020 Aug;10(8):2593-2600. PMC7407467, F2

The pheromone and cell wall damage response pathways in C. albicans showing the effects of different deletions on white-to-opaque switching. Deletions with at least a fivefold decrease in white-to-opaque switching are indicated in red and deletions with smaller or undetectable effects are indicated in black. Data for the effects of the cph1 deletion on white-to-opaque switching are taken from a previous study (). These results suggest that, for white-opaque switching, the main input into Cek1 is through the cell wall damage response pathway, although there may be smaller contributions (indicated by the dashed line) from the pheromone response pathway.
